Pathway figure: Reconstruction of Gene Regulatory Modules in Cancer Cell Cycle by Multi-Source Data Integration
Paper: Reconstruction of Gene Regulatory Modules in Cancer Cell Cycle by Multi-Source Data Integration. Yuji Zhang, et al. PLoS One. 2010;5(4):e10268. PMC2858157, F8
Text mining of the figure suggests these Homo sapiens genes: E2F1, E2F2, NBPF15, CDC6, CCNA2, CASP3, PRIM2, DDX11, HDAC3, RANGAP1, AURKA, EMP1, CLSPN, CDC16

Caption: Shaded genes are genes identified in the network motif and others are those associated with the identified genes based on pathway analysis.
